Pathway figure: Model depicting roles of Sufu in chaperoning Gli functions during Shh signaling
Paper: Suppressor of Fused Chaperones Gli Proteins To Generate Transcriptional Responses to Sonic Hedgehog Signaling. Ziyu Zhang, et al. Mol Cell Biol. 2017 Feb 1;37(3):e00421-16. PMC5247608, FIG 7
Text mining of the figure suggests these Homo sapiens genes: KIF7, SUFU, GLI2, SMO, GLI1, GLI3, SHH, SIN3A, SAP18, PTCH1

Caption: Model depicting roles of Sufu in chaperoning Gli functions during Shh signaling. In the absence of Shh little Gli1 is made, whereas Sufu associates, stabilizes, and accompanies nascent Gli2 and Gli3 to the basal body of the primary cilium, where the latter two are phosphorylated by PKA/GSK3/CK1 kinases and processed into the truncated repressors. The resultant Sufu-GliR complexes traverse unrestrictedly to the nucleus, forming repressive transcriptional complexes on the chromatin. Here, Sufu also actively repress transcription via its interaction with SAP18 and the corepressor complex. In the presence of Shh, formation of truncated Gli2 and Gli3 repressors is blocked, and Sufu-GliR complexes fall off the chromatin and are exported out of the nucleus either as dissociated components or together for turnover, resulting in the induction of Gli1 and other pathway target genes. Sufu accompanies nascent Gli1 and full-length Gli2 and Gli3 traversing through the primary cilium, where they are modified by Smo-dependent events and become competent to be imported into the nucleus, where Sufu-GliA complexes bind the chromatin and further activate target gene expression. Note that in this model, Shh promotes the movement of Sufu-GliA into and Sufu-GliR complexes out of the nucleus concurrently, but the nuclear import of Sufu-GliA complexes is coupled to its trafficking through the primary cilium.
